# Cholesterol-associated

Organism: Homo sapiens
Source: MitoCarta3.0 (Rath et al. 2021, PMID:33174596)

Members (2):
- FDPS (farnesyl diphosphate synthase): (inner membrane)
- IDI1 (isopentenyl-diphosphate delta isomerase 1): (matrix)

Parent terms: is a Lipid metabolism
